ARHGAP26: innate immunity interactions
Curated in InnateDB. Organism: Homo sapiens.

- Phosphorylation of ARHGAP26 by SRPK1 (phosphorylation reaction; SRPK1 as enzyme, ARHGAP26 as enzyme target). protein kinase assay, PMID 23602568